Putative sensor-like histidine kinase yfhK (yfhK, b2556, UniProt P52101)

Organism: Escherichia coli K-12 MG1655
EC: 2.7.13.3
Location: Cell inner membrane; Single-pass membrane protein
General function: Signal transduction mechanisms
Specific function: Probable member of a two-component regulatory system yfhA/yfhK. May activate yfhA by phosphorylation

Gene Ontology:
Component: cell part; integral to membrane; intrinsic to membrane; membrane; membrane part
Function: adenyl nucleotide binding; adenyl ribonucleotide binding; ATP binding; binding; catalytic activity; kinase activity; molecular transducer activity; nucleoside binding; protein histidine kinase activity; protein kinase activity; purine nucleoside binding; signal transducer activity; transferase activity; transferase activity, transferring phosphorus-containing groups; two-component sensor activity
Process: biological regulation; cellular metabolic process; metabolic process; peptidyl-histidine phosphorylation; phosphate metabolic process; phosphorus metabolic process; phosphorylation; protein amino acid phosphorylation; regulation of biological process; regulation of cellular process; signal transduction

References:
PMID 9278503, PMID 15919996, PMID 16738553